Organism: Arabidopsis thaliana
Source: PlantGSEA

Genes (215):
ABCF4, AFH14, AGL36, AHL18, AIR3, AR781, ARI10, ARO4, ASIL2, AT1G07270, AT1G07280, AT1G11360, AT1G12100, AT1G12340, AT1G13970, AT1G16680, AT1G17400, AT1G19390, AT1G19480, AT1G20320, AT1G20360, AT1G20920, AT1G21960, AT1G22540, AT1G22930,
AT1G23300, AT1G30760, AT1G31530, AT1G31780, AT1G32420, AT1G32460, AT1G34020, AT1G34400, AT1G35220, AT1G35400, AT1G35490, AT1G43690, AT1G43730, AT1G44050, AT1G44960, AT1G47970, AT1G50650, AT1G51990, AT1G52000, AT1G53040, AT1G53870, AT1G56090, AT1G57600, AT1G58602, AT1G60160,
AT1G60200, AT1G60970, AT1G64650, AT1G66780, AT1G67120, AT1G68360, AT1G68500, AT1G69080, AT1G69580, AT2G02610, AT2G03240, AT2G03430, AT2G03930, AT2G04090, AT2G05060, AT2G15420, AT2G15960, AT2G17960, AT2G20620, AT2G21130, AT2G21850, AT2G22720, AT2G30460, AT2G30650, AT2G31140,
AT2G32790, AT2G35070, AT2G37050, AT2G41390, AT2G44850, AT2G45250, AT3G06770, AT3G14430, AT3G15680, AT3G21990, AT3G22870, AT3G26590, AT3G27210, AT3G28310, AT3G29110, AT3G44950, AT3G45230, AT3G45920, AT3G46910, AT3G46960, AT3G47210, AT3G48140, AT3G54530, AT3G55700, AT3G56270,
AT3G56570, AT3G59190, AT4G00880, AT4G01580, AT4G02190, AT4G08360, AT4G11800, AT4G11810, AT4G11900, AT4G11910, AT4G15390, AT4G17000, AT4G20530, AT4G24630, AT4G31360, AT4G35150, AT4G35510, AT4G40050, AT5G02330, AT5G07030, AT5G10340, AT5G18340, AT5G21060, AT5G24460, AT5G24880,
AT5G25420, AT5G27240, AT5G27690, AT5G28590, AT5G28730, AT5G29050, AT5G35830, AT5G37140, AT5G38900, AT5G39240, AT5G50565, AT5G54710, AT5G58540, ATCSLB05, ATP5, AtPOT1a, AtS40-3, BGLU40, C/VIF1, CalS7, CDC2, CDC6, CDKB1;1, CEG, CIPK23,
CLC-D, CSLA14, CYCD4;1, CYCT1;1, CYP79B2, CYP83A1, D-CDES, DCI1, DCL1, DMC1, emb1220, EMB3147, FAB1C, FZL, GA20OX4, GATA17, GATA4, GDU5, GER2, GH9B6, GN, HAT14, IDD5, IP5PI, IQD11,
JKD, LBD18, LBD19, LHCB2.2, MCM2, MYB112, NAC6, NGA3, NHO1, NIMIN1, NRAMP3, NRT2.3, OFP15, PAP7, PAP85, PATL2, PHT1;3, PSAD-1, PUB4, PUP1, RBCS1B, RFC3, RHF1A, RHS13, RLP2,
RLP38, RXF12, RXW8, SEX1, SPL2, SSP, SWEET6, TAF15, TAR1, TCP3, TOPP4, TUB2, Tudor2, UBP9, ULP1D

Gene list: ATMYB124_CONFIRMED_AND_UNCONFIRMED
Confirmed and Unconfirmed target genes of transcription factor: AtMYB124
Collection: other
